Protein ubiquitination in Nomascus leucogenys (Northern white-cheeked gibbon) (Hylobates leucogenys)

Class: Protein modification

Member: Tripartite motif-containing protein 5, gene TRIM5, UniProt Q1ACD7, EC 2.3.2.27
  S-ubiquitinyl-[E2 ubiquitin-conjugating enzyme]-L-cysteine + [acceptor protein]-L-lysine = [E2 ubiquitin-conjugating enzyme]-L-cysteine + N(6)-ubiquitinyl-[acceptor protein]-L-lysine.
  Location: Cytoplasm. Nucleus
